GUSTAFSON_MIR156
Arabidopsis thaliana, PlantGSEA

Predicted targets of miR156 by Gustafson et al. ASRP: The Arabidopsis Small RNA Project Database. Nucleic Acids Res 33, D637-40.

Eukaryotes produce functionally diverse classes of small RNAs (20-25 nt). These include microRNAs (miRNAs), which act as regulatory factors during growth and development, and short-interfering RNAs (siRNAs), which function in several epigenetic and post-transcriptional silencing systems. The Arabidopsis Small RNA Project (ASRP) seeks to characterize and functionally analyze the major classes of endogenous small RNAs in plants. The ASRP database provides a repository for sequences of small RNAs cloned from various Arabidopsis genotypes and tissues. Version 3.0 of the database contains 1920 unique sequences, with tools to assist in miRNA and siRNA identification and analysis. The comprehensive database is publicly available through a web interface at http://asrp.cgrb.oregonstate.edu.

Authors: Liming Lai and Xijin Ge
Collection: miRNA

Genes (11):
SPL11, SPL5, SPL9, SPL15, SPL4, AT1G69170, SPL13A, SPL2, SPL10, SPL13B, SPL3
